General pathway of Tau synthesis from Met
Atherosclerosis Linked to Aberrant Amino Acid Metabolism and Immunosuppressive Amino Acid Catabolizing Enzymes. Bozidarka L. Zaric, et al. Front Immunol. 2020;11:551758. PMC7549398, F4
